Organism: Mammalia
Source: CORUM 5.0

Subunits:
MYO7A
Whrn

Complex: MYO7A-Whrn (long isoform 4) complex